Pathway figure: Schematic representation of the molecular mechanisms of curcumin action in particle-induced osteolysis
Paper: Curcumin Attenuation of Wear Particle-Induced Osteolysis via RANKL Signaling Pathway Suppression in Mouse Calvarial Model. Tao Cheng, et al. Mediators Inflamm. 2017;2017:5784374. PMC5632469, Figure 6
Candidate Homo sapiens genes, from OCR of the figure and alias matching: IL1A, TNFRSF11B, IL1B, IL6, TNFSF11, TNF, TNFRSF11A

Caption: Schematic representation of the molecular mechanisms of curcumin action in particle-induced osteolysis. CUR markedly reduced the secretion of inflammatory cytokines. Furthermore, CUR downregulated the osteoclast-specific gene expression and reversed the receptor activator of nuclear factor kappa-B ligand (RANKL)/osteoprotegerin ratio in PMMA particle-stimulated mice.
